EC 1.1.1.177: glycerol-3-phosphate 1-dehydrogenase (NADP(+))

Reaction catalysed:
- sn-glycerol 3-phosphate + NADP(+) = D-glyceraldehyde 3-phosphate + NADPH + H(+)
Other names: glycerin-3-phosphate dehydrogenase
Class: Oxidoreductases (EC 1.-.-.-) > Acting on the CH-OH group of donors (EC 1.1.-.-) > With NAD(+) or NADP(+) as acceptor (EC 1.1.1.-)
Rhea reactions: sn-glycerol 3-phosphate + NADP(+) = D-glyceraldehyde 3-phosphate + NADPH + H(+) (RHEA:19773)
